# 3-Sulfino-L-alanine
KEGG compound C00606
Also called: L-Cysteinesulfinic acid; 3-Sulphino-L-alanine; 3-Sulfinoalanine

Properties:
* Formula: C3H7NO4S
* Exact mass: 153.0096
* Mol weight: 153.16

Reactions:
* 3-Sulfino-L-alanine <=> L-Alanine + Sulfur dioxide (R00863, EC 4.1.1.12)
* L-Cysteine + Oxygen <=> 3-Sulfino-L-alanine (R00893, EC 1.13.11.20)
* L-Cysteate + NADH + H+ <=> 3-Sulfino-L-alanine + H2O + NAD+ (R02434)
* 3-Sulfino-L-alanine <=> Hypotaurine + CO2 (R02466, EC 4.1.1.15, 4.1.1.29)
* 3-Sulfino-L-alanine + NAD+ + H2O <=> 3-Sulfinylpyruvate + Ammonia + NADH + H+ (R02618, EC 1.4.1.-)
* 3-Sulfino-L-alanine + 2-Oxoglutarate <=> 3-Sulfinylpyruvate + L-Glutamate (R02619, EC 2.6.1.1)

Pathways:
* Cysteine and methionine metabolism (map00270)
* Taurine and hypotaurine metabolism (map00430)
* Metabolic pathways (map01100)

Classification:
* Compounds with biological roles > Peptides > Amino acids > Other amino acids

Cross-references:
* CAS: 1115-65-7
* PubChem: 3881
* ChEBI: 16345
* PDB-CCD: CSD[PDBj]
* J-GLOBAL: J36.785K
